Sex Attractants
Grapholita molesta, Comparative Toxicogenomics Database, MeSH D012724

Interactions in context:
- GSTD1 protein results in increased degradation of Sex Attractants (PMID 30387866)
